A KEGG ortholog group

## Pathways
  Neuroactive ligand-receptor interaction (map04080)
  Neuroactive ligand signaling (map04082)

## Functional classification
  KEGG Orthology (KO) > Brite Hierarchies > Protein families: signaling and cellular processes > Cytokines and neuropeptides
  Cytokines and neuropeptides > Neuropeptides > GPCR binding

The ortholog described above: tachykinin 1
KEGG ortholog K05239
Symbol: TAC1

## Genes in model organisms
  Homo sapiens (human): TAC1
  Mus musculus (house mouse): Tac1
  Rattus norvegicus (rat): Tac1
  Danio rerio (zebrafish): tac1

## Cross-references
  GO: 0031836 0031837 0031835

## References
  Harmar AJ et al. cDNA sequence of human beta-preprotachykinin, the common precursor to substance P and neurokinin A. FEBS Lett 208:67-72 (1986) PMID:3770210
